Regulated entity: SRSF6
Type: protein
Organism: Homo sapiens
Identifier: Q13247
Protein name: Serine/arginine-rich splicing factor 6

Curated causal relations that act on it:
DYRK1A (Dual specificity tyrosine-phosphorylation-regulated kinase 1A) up-regulates the activity of SRSF6 by phosphorylation.
  Evidence (PMID 27049307; Homo sapiens): These results suggest that Dyrk1A enhances SRp55 promoted cTnT exon 5 inclusion. These results supported the finding that phosphorylation of SRp55 by Dyrk1A promotes cTnT exon 5 inclusion.Alternative splicing of cTnT exon 5 is regulated developmentally.